Pathway: pyridoxal 5'-phosphate biosynthesis
Organism: Staphylococcus aureus (strain N315)

Class: Cofactor biosynthesis

Member: Pyridoxal 5'-phosphate synthase subunit PdxS, gene pdxS (SA0477), UniProt P60798, EC 4.3.3.6
  aldehydo-D-ribose 5-phosphate + D-glyceraldehyde 3-phosphate + L-glutamine = pyridoxal 5'-phosphate + L-glutamate + phosphate + 3 H2O + H(+) [RHEA:31507]
  Evidence for the pathway: by sequence model
Member: Pyridoxal 5'-phosphate synthase subunit PdxT, gene pdxT (SA0478), UniProt Q7A7A1, EC 4.3.3.6, 3.5.1.2
  aldehydo-D-ribose 5-phosphate + D-glyceraldehyde 3-phosphate + L-glutamine = pyridoxal 5'-phosphate + L-glutamate + phosphate + 3 H2O + H(+) [RHEA:31507]
  L-glutamine + H2O = L-glutamate + NH4(+) [RHEA:15889]
  Function: Catalyzes the hydrolysis of glutamine to glutamate and ammonia as part of the biosynthesis of pyridoxal 5'-phosphate. The resulting ammonia molecule is channeled to the active site of PdxS.
  Evidence for the pathway: by sequence model
